Coenzyme A biosynthesis in Albidiferax ferrireducens (strain ATCC BAA-621 / DSM 15236 / T118) (Rhodoferax ferrireducens)

Class: Cofactor biosynthesis

Sub-pathway: CoA from (R)-pantothenate
Step 1 of 5: Type III pantothenate kinase, gene coaX (Rfer_3614), UniProt Q21SD6, EC 2.7.1.33
  (R)-pantothenate + ATP = (R)-4'-phosphopantothenate + ADP + H(+) [RHEA:16373]
  Cofactors: NH4(+), K(+)
  Location: Cytoplasm
  Evidence for the pathway: by sequence model
Step 5 of 5: Dephospho-CoA kinase, gene coaE (Rfer_2905), UniProt Q21UD7, EC 2.7.1.24
  3'-dephospho-CoA + ATP = ADP + CoA + H(+) [RHEA:18245]
  Location: Cytoplasm
  Function: Catalyzes the phosphorylation of the 3'-hydroxyl group of dephosphocoenzyme A to form coenzyme A.
  Evidence for the pathway: by sequence model
